Organism: Homo sapiens
Source: CollecTRI2
Regulator class: DNA-binding transcription factor
Content: signed links from curated resources and from text mining of abstracts (ExTRI2); counts in brackets are statements of an increase or a decrease

Activated targets (9):
- BLACAT1 (BLACAT1 overlapping LEMD1 locus): ExTRI2; PMID 32271436
- CCND1 (cyclin D1): ExTRI2; PMID 35236318
- CDK4 (cyclin dependent kinase 4): ExTRI2; PMID 35236318
- CDK6 (cyclin dependent kinase 6): ExTRI2; PMID 35236318
- CLDN4 (claudin 4): ExTRI2 (3 up, 0 down); PMID 32269215
- E2F1 (E2F transcription factor 1): ExTRI2 (2 up, 0 down); PMID 21328542, 30361900, 35236318
- LSINCT5 (long stress-induced non-coding transcript 5): ExTRI2; PMID 33721442
- MMP9 (matrix metallopeptidase 9): ExTRI2; PMID 30361900
- PEA15 (proliferation and apoptosis adaptor protein 15): ExTRI2; PMID 33246486

Repressed targets (10):
- MAP1LC3A (microtubule associated protein 1 light chain 3 alpha): ExTRI2; PMID 31195426
- TGFB1 (transforming growth factor beta 1): ExTRI2; PMID 21317240
- SOX10 (SRY-box transcription factor 10): ExTRI2; PMID 31164691
- AKT1 (AKT serine/threonine kinase 1): ExTRI2; PMID 33488122
- DCTN6 (dynactin subunit 6): ExTRI2; PMID 30361900
- EYA1 (EYA transcriptional coactivator and phosphatase 1): ExTRI2; PMID 31164691
- BAX (BCL2 associated X, apoptosis regulator): ExTRI2; PMID 31195426
- RB1 (RB transcriptional corepressor 1): ExTRI2; PMID 35236318
- CDH1 (cadherin 1): ExTRI2 (0 up, 2 down); PMID 21317240
- ESR1 (estrogen receptor 1): ExTRI2; PMID 23991038

Targets with no sign in the literature, given a positive sign by the database's default rules (3):
- LINC00460 (long independently transcribed non-coding RNA 460): ExTRI2; PMID 32382355
- EREG (epiregulin): ExTRI2; PMID 21328542
- CTNND1 (catenin delta 1): ExTRI2; PMID 21317240

Regulator: ZNF703 (zinc finger protein 703)
